One subsystem of sintGEM, a genome-scale metabolic model of Sungouiella intermedia: 36 reactions and 35 genes.

1. alanyl-tRNA synthetase, EC 6.1.1.7
   ATP + L-alanine + tRNA(Ala) → Ala-tRNA(Ala) + AMP + diphosphate  (cytoplasm)
   Genes: YOR335C
   Evidence: PMID 7761427

2. amidase, EC 6.3.5.7
   4-guanidinobutanamide + H2O → 4-guanidinobutanoic acid + ammonium  (cytoplasm)
   Genes: YDR242W or YMR293C

3. arginyl-tRNA synthetase, EC 6.1.1.19
   ATP + L-arginine + tRNA(Arg) → AMP + Arg-tRNA(Arg) + diphosphate  (cytoplasm)
   Genes: YHR091C

4. arginyl-tRNA synthetase, EC 6.1.1.19
   ATP + L-arginine + tRNA(Arg) → AMP + Arg-tRNA(Arg) + diphosphate  (mitochondrion)
   Genes: YHR091C

5. Asparaginyl-tRNA synthetase, EC 6.1.1.22
   ATP + L-asparagine + tRNA(Asn) → AMP + Asn-tRNA(Asn) + diphosphate  (cytoplasm)
   Genes: YHR019C or YHR019C
   Evidence: PMID 9605503

6. asparaginyl-tRNA synthetase, miotchondrial, EC 6.1.1.22
   ATP + L-asparagine + tRNA(Asn) → AMP + Asn-tRNA(Asn) + diphosphate  (mitochondrion)
   Genes: YCR024C
   Evidence: PMID 9605503

7. Aspartyl-tRNA synthetase, EC 6.1.1.12
   ATP + L-aspartate + tRNA(Asp) → AMP + Asp-tRNA(Asp) + diphosphate  (cytoplasm)
   Genes: YLL018C
   Evidence: PMID 3902099

8. Aspartyl-tRNA synthetase, EC 6.1.1.12
   ATP + L-aspartate + tRNA(Asp) → AMP + Asp-tRNA(Asp) + diphosphate  (mitochondrion)
   Genes: YPL104W
   Evidence: PMID 2668951

9. cysteinyl-tRNA synthetase, EC 6.1.1.16
   ATP + L-cysteine + tRNA(Cys) → AMP + Cys-tRNA(Cys) + diphosphate  (cytoplasm)
   Genes: YNL247W
   Evidence: PMID 9523015

10. glutaminyl-tRNA synthetase, EC 6.1.1.18
   ATP + L-glutamine + tRNA(Gln) → AMP + diphosphate + Gln-tRNA(Gln)  (cytoplasm)
   Genes: YOR168W
   Evidence: PMID 2991203

11. glutamyl-tRNA synthetase, EC 6.1.1.17
   ATP + L-glutamate + tRNA(Glu) → AMP + diphosphate + Glu-tRNA(Glu)  (cytoplasm)
   Genes: YGL245W

12. glutamyl-tRNA synthetase, EC 6.1.1.17
   ATP + L-glutamate + tRNA(Glu) → AMP + diphosphate + Glu-tRNA(Glu)  (mitochondrion)
   Genes: YOL033W
   Evidence: PMID 7607232

13. glycyl-tRNA synthetase, EC 6.1.1.14
   ATP + L-glycine + tRNA(Gly) → AMP + diphosphate + Gly-tRNA(Gly)  (cytoplasm)
   Genes: YBR121C
   Evidence: PMID 10874035

14. histidyl-tRNA synthetase, EC 6.1.1.21
   ATP + L-histidine + tRNA(His) → AMP + diphosphate + His-tRNA(His)  (cytoplasm)
   Genes: YPR033C
   Evidence: PMID 1459448

15. histidyl-tRNA synthetase, EC 6.1.1.21
   ATP + L-histidine + tRNA(His) → AMP + diphosphate + His-tRNA(His)  (mitochondrion)
   Genes: YPR033C
   Evidence: PMID 1459448

16. isoleucyl-tRNA synthetase, EC 6.1.1.5
   ATP + L-isoleucine + tRNA(Ile) → AMP + diphosphate + Ile-tRNA(Ile)  (cytoplasm)
   Genes: YBL076C
   Evidence: PMID 7619074

17. isoleucyl-tRNA synthetase, EC 6.1.1.5
   ATP + L-isoleucine + tRNA(Ile) → AMP + diphosphate + Ile-tRNA(Ile)  (mitochondrion)
   Genes: YPL040C
   Evidence: PMID 7607232

18. leucyl-tRNA synthetase, EC 6.1.1.4
   ATP + L-leucine + tRNA(Leu) → AMP + diphosphate + Leu-tRNA(Leu)  (cytoplasm)
   Genes: YPL160W
   Evidence: PMID 9742237

19. leucyl-tRNA synthetase, EC 6.1.1.4
   ATP + L-leucine + tRNA(Leu) → AMP + diphosphate + Leu-tRNA(Leu)  (mitochondrion)
   Genes: YLR382C
   Evidence: PMID 1990003

20. lysyl-tRNA synthetase, EC 6.1.1.6
   ATP + L-lysine + tRNA(Lys) → AMP + diphosphate + Lys-tRNA(Lys)  (cytoplasm)
   Genes: YDR037W
   Evidence: PMID 2903861

21. lysyl-tRNA synthetase, EC 6.1.1.6
   ATP + L-lysine + tRNA(Lys) → AMP + diphosphate + Lys-tRNA(Lys)  (mitochondrion)
   Genes: YNL073W
   Evidence: PMID 2016746

22. methionyl-tRNA synthetase, EC 6.1.1.10
   ATP + L-methionine + tRNA(Met) → AMP + diphosphate + Met-tRNA(Met)  (cytoplasm)
   Genes: YGR264C
   Evidence: PMID 6304034

23. methionyl-tRNA synthetase, EC 6.1.1.10
   ATP + L-methionine + tRNA(Met) → AMP + diphosphate + Met-tRNA(Met)  (mitochondrion)
   Genes: YGR171C
   Evidence: PMID 2645139

24. methionyl-tRNA formyltransferase, EC 2.1.2.9
   10-formyl-THF + Met-tRNA(Met) → fMet-tRNA(fMet) + H+ + THF  (mitochondrion)
   Genes: YBL013W

25. phenylalanyl-tRNA synthetase, EC 6.1.1.20
   ATP + L-phenylalanine + tRNA(Phe) → AMP + diphosphate + Phe-tRNA(Phe)  (cytoplasm)
   Genes: YFL022C and YLR060W
   Evidence: PMID 3049607

26. phenylalanyl-tRNA synthetase, EC 6.1.1.20
   ATP + L-phenylalanine + tRNA(Phe) → AMP + diphosphate + Phe-tRNA(Phe)  (mitochondrion)
   Genes: YPR048W or YPR048W
   Evidence: PMID 3029120

27. prolyl-tRNA synthetase, EC 6.1.1.15
   ATP + L-proline + tRNA(Pro) → AMP + diphosphate + H+ + Pro-tRNA(Pro)  (cytoplasm)
   Genes: YHR020W

28. seryl-tRNA synthetase, EC 6.1.1.11
   ATP + L-serine + tRNA(Ser) → AMP + diphosphate + Ser-tRNA(Ser)  (cytoplasm)
   Genes: YDR023W
   Evidence: PMID 3031581

29. threonyl-tRNA synthetase, EC 6.1.1.3
   ATP + L-threonine + tRNA(Thr) → AMP + diphosphate + Thr-tRNA(Thr)  (cytoplasm)
   Genes: YIL078W
   Evidence: PMID 2995918

30. threonyl-tRNA synthetase, EC 6.1.1.3
   ATP + L-threonine + tRNA(Thr) → AMP + diphosphate + Thr-tRNA(Thr)  (mitochondrion)
   Genes: YKL194C
   Evidence: PMID 2999113

31. tryptophanyl-tRNA synthetase, EC 6.1.1.2
   ATP + L-tryptophan + tRNA(Trp) → AMP + diphosphate + Trp-tRNA(Trp)  (cytoplasm)
   Genes: YOL097C
   Evidence: PMID 9046085

32. tryptophanyl-tRNA synthetase, EC 6.1.1.2
   ATP + L-tryptophan + tRNA(Trp) → AMP + diphosphate + Trp-tRNA(Trp)  (mitochondrion)
   Genes: YDR268W
   Evidence: PMID 2999114

33. tyrosyl-tRNA synthetase, EC 6.1.1.1
   ATP + L-tyrosine + tRNA(Tyr) → AMP + diphosphate + Tyr-tRNA(Tyr)  (cytoplasm)
   Genes: YGR185C
   Evidence: PMID 8509419

34. tyrosyl-tRNA synthetase, EC 6.1.1.1
   ATP + L-tyrosine + tRNA(Tyr) → AMP + diphosphate + Tyr-tRNA(Tyr)  (mitochondrion)
   Genes: YPL097W
   Evidence: PMID 3315228

35. valyl-tRNA synthetase, EC 6.1.1.9
   ATP + L-valine + tRNA(Val) → AMP + diphosphate + Val-tRNA(Val)  (cytoplasm)
   Genes: YGR094W
   Evidence: PMID 3294828

36. valyl-tRNA synthetase, EC 6.1.1.9
   ATP + L-valine + tRNA(Val) → AMP + diphosphate + Val-tRNA(Val)  (mitochondrion)
   Genes: YGR094W
   Evidence: PMID 3294828

Genes: YOR335C, YDR242W, YMR293C, YHR091C, YHR019C, YCR024C, YLL018C, YPL104W, YNL247W, YOR168W, YGL245W, YOL033W, YBR121C, YPR033C, YBL076C, YPL040C, YPL160W, YLR382C, YDR037W, YNL073W, YBL013W, YGR264C, YGR171C, YFL022C, YLR060W, YPR048W, YHR020W, YDR023W, YIL078W, YKL194C, YOL097C, YDR268W, YGR185C, YPL097W, YGR094W

Subsystem: Aminoacyl-tRNA biosynthesis